alpha-D-Man-(1->2)-beta-D-Man-(1->3)-GlcNAc-PP-undecaprenol (cpd47414) in ModelSEED biochemistry

formula C75H123NO22P2, charge -2, mass 1452.738; SMILES CC(=O)N[C@H]1[C@@H](OP(=O)([O-])OP(=O)([O-])OC/C=C(/C)CC/C=C(/C)CC/C=C(/C)CC/C=C(/C)CC/C=C(/C)CC/C=C(/C)CC/C=C(/C)CC/C=C(/C)CC/C=C(\C)CC/C=C(\C)CCC=C(C)C)O[C@H](CO)[C@@H](O)[C@@H]1O[C@@H]1O[C@H](CO)[C@@H](O)[C@H](O)[C@@H]1O[C@H]1O[C@H](CO)[C@@H](O)[C@H](O)[C@@H]1O; InChIKey MCHXEAJGYJVKIO-GESQZHOGSA-L

Synonyms: alpha-D-mannosyl-(1->2)-beta-D-mannosyl-(1->3)-N-acetyl-alpha-D-glucosaminyl-diphospho-ditrans,octacis-undecaprenol

MetaCyc CPD-23757

Formed in:
- GDP-mannose + beta-D-Man-(1->3)-GlcNAc-PP-Und <=> GDP + H+ + alpha-D-Man-(1->2)-beta-D-Man-(1->3)-GlcNAc-PP-undecaprenol (rxn57316)
Consumed in:
- GDP-mannose + alpha-D-Man-(1->2)-beta-D-Man-(1->3)-GlcNAc-PP-undecaprenol <=> GDP + H+ + alpha-D-Man-(1->2)-alpha-D-Man-(1->2)-beta-D-Man-(1->3)-GlcNAc-PP-undecaprenol (rxn60261)